Relations of Homo sapiens CLASP1 in Comparative Toxicogenomics Database, through Pathway Commons
This database curates links between chemicals and genes. Its gene-to-gene pairs are inferred by rule, often only because both genes are linked to the same chemical, so the cited papers may not show a direct effect.

CLASP1 has its expression controlled by FGF2 [PMID 37664457].
CLASP1 has its state changed by AQP7 [PMID 11972053, 32406909]; AQP9 [PMID 11972053, 19341753, 32406909]; AS3MT [PMID 28537708, 32406909]; CTSL [PMID 23968587, 32406909]; GSTO1 [PMID 16930657, 32406909]; OGA; PNP [PMID 12928150, 19248796, 32406909]; SLCO1B1 [PMID 16479312, 32406909].
CLASP1 is affected by (-)-epigallocatechin 3-gallate [PMID 22079256]; 1-chloro-2,4-dinitrobenzene; 2,4,6-tribromophenol [PMID 31675489]; 2,4-dibromophenyl 2,4,6-tribromophenyl ether [PMID 31675489]; 3,3',5,5'-tetrabromobisphenol A [PMID 31675489]; Arsenic [PMID 25304211]; CGP 52608 [PMID 28238834]; FR900359 [PMID 37730182]; acrolein [PMID 32699268]; aflatoxin B1 [PMID 30157460]; alpha-pinene [PMID 32699268]; arsenite(3-) [PMID 32406909]; benzo[a]pyrene [PMID 20064835, 20106945, 21632981]; bisphenol A [PMID 31601247]; butanal [PMID 26079696]; caffeine [PMID 35688186]; coumarin [PMID 35688186]; decabromodiphenyl ether [PMID 31675489]; dicrotophos [PMID 28302478]; enzyme inhibitor [PMID 23301498]; fulvestrant [PMID 31601247]; ivermectin [PMID 32959892]; ozone [PMID 32699268]; pentanal [PMID 26079696]; potassium chromate [PMID 22079256].
CLASP1 is affected by quercetin [PMID 35688186]; tert-butyl hydroperoxide [PMID 29432895]; valproic acid [PMID 23179753, 28001369]; volatile organic compound [PMID 32699268].
CLASP1 is in a complex with G3BP1; RORA.